Type: protein
Organism: Homo sapiens

Targets:
1. [this protein] up-regulates the activity of RHOA as a guanine nucleotide exchange factor. PMID 32203420
2. [this protein] up-regulates RHOA as a guanine nucleotide exchange factor. PMID 11094164

Regulator: ARHGEF12
Identifier: Q9NZN5
Protein name: Rho guanine nucleotide exchange factor 12